MNXR183774: phenylalanine N-hydroxylase

Reaction: N,N-dihydroxy-L-phenylalanine + Flavin + H2O = N-hydroxy-L-phenylalanine + Reduced flavin + O2
Not balanced or not checked.

The same reaction in each source database:
- ModelSEED rxn40967 (phenylalanine N-hydroxylase): O2 + N-Hydroxy-L-phenylalanine + Reduced flavin = H2O + H+ + Flavin + N,N-Dihydroxy-L-phenylalanine
